A glycan

Properties:
Mass: 722.5
Composition: (GalA)4

This glycan is (GalA)4.
KEGG glycan G07680

Cross-references:
CCSD
GlyTouCan: G55390VQ
JCGGDB: JCGG-STR027724
